Reaction catalysed:
- meso-2,6-diaminopimelate + H(+) = L-lysine + CO2
Rhea reactions: meso-2,6-diaminopimelate + H(+) = L-lysine + CO2 (RHEA:15101)
Cofactors recorded on its proteins: pyridoxal 5'-phosphate (42)
Pathways recorded on its proteins:
- Amino-acid biosynthesis; L-lysine biosynthesis via DAP pathway; L-lysine from DL-2,6-diaminopimelate (42)

Swiss-Prot proteins (42 in 41 organisms):
- Actinosynnema pretiosum subsp. auranticum: lysA (O69203)
- Aquifex aeolicus (strain VF5): lysA (O67262)
- Arabidopsis thaliana (Mouse-ear cress): LYSA1 (Q949X7), LYSA2 (Q94A94)
- Archaeoglobus fulgidus (strain ATCC 49558 / DSM 4304 / JCM 9628 / NBRC 100126 / VC-16): lysA (O29458)
- Bacillus methanolicus: lysA (P41023)
- Bacillus subtilis (strain 168): lysA (P23630)
- Bacteroides thetaiotaomicron (strain ATCC 29148 / DSM 2079 / JCM 5827 / CCUG 10774 / NCTC 10582 / VPI-5482 / E50): lysA (Q8A800)
- Buchnera aphidicola subsp. Acyrthosiphon pisum (strain APS) (Acyrthosiphon pisum symbiotic bacterium): lysA (P57513)
- Buchnera aphidicola subsp. Baizongia pistaciae (strain Bp): lysA (Q89AC6)
- Buchnera aphidicola subsp. Schizaphis graminum (strain Sg): lysA (Q8K9C4)
- Campylobacter jejuni subsp. jejuni serotype O:2 (strain ATCC 700819 / NCTC 11168): lysA (Q9PII5)
- Corynebacterium efficiens (strain DSM 44549 / YS-314 / AJ 12310 / JCM 11189 / NBRC 100395): lysA (Q8RQM6)
- Corynebacterium glutamicum (strain ATCC 13032 / DSM 20300 / JCM 1318 / BCRC 11384 / CCUG 27702 / LMG 3730 / NBRC 12168 / NCIMB 10025 / NRRL B-2784 / 534): lysA (P09890)
- Deinococcus radiodurans (strain ATCC 13939 / DSM 20539 / JCM 16871 / CCUG 27074 / LMG 4051 / NBRC 15346 / NCIMB 9279 / VKM B-1422 / R1): lysA (Q9RTK2)
- Escherichia coli (strain ATCC 9637 / CCM 2024 / DSM 1116 / LMG 11080 / NBRC 13500 / NCIMB 8666 / NRRL B-766 / W): lysA (E0IWI3)
- Escherichia coli (strain K12): lysA (P00861)
- Francisella tularensis subsp. holarctica (strain LVS): lysA (Q2A5D5)
- Haemophilus influenzae (strain ATCC 51907 / DSM 11121 / KW20 / Rd): lysA (P44316)
- Halalkalibacterium halodurans (strain ATCC BAA-125 / DSM 18197 / FERM 7344 / JCM 9153 / C-125) (Bacillus halodurans): lysA (Q9KCM5)
- Helicobacter pylori (Campylobacter pylori): lysA (B4XMC6)
- Helicobacter pylori (strain ATCC 700392 / 26695) (Campylobacter pylori): lysA (P56129)
- Helicobacter pylori (strain J99 / ATCC 700824) (Campylobacter pylori J99): lysA (Q9ZME5)
- Methanocaldococcus jannaschii (strain ATCC 43067 / DSM 2661 / JAL-1 / JCM 10045 / NBRC 100440) (Methanococcus jannaschii): lysA (Q58497)
- Methanothermobacter thermautotrophicus (strain ATCC 29096 / DSM 1053 / JCM 10044 / NBRC 100330 / Delta H) (Methanobacterium thermoautotrophicum): lysA (O27390)
- Mycobacterium bovis (strain ATCC BAA-935 / AF2122/97): lysA (P0A5M5)
- Mycobacterium leprae (strain TN): lysA (Q50140)
- Mycobacterium tuberculosis (strain ATCC 25618 / H37Rv): lysA (P9WIU7)
- Mycobacterium tuberculosis (strain CDC 1551 / Oshkosh): lysA (P9WIU6)
- Mycolicibacterium smegmatis (strain ATCC 700084 / mc(2)155) (Mycobacterium smegmatis): lysA (Q9X5M1)
- Neisseria meningitidis serogroup A / serotype 4A (strain DSM 15465 / Z2491): lysA (Q9JWA6)
- Neisseria meningitidis serogroup B (strain ATCC BAA-335 / MC58): lysA (Q9JXM2)
- Oryza sativa subsp. japonica (Rice): LYSA (Q6ZG77)
- Pseudomonas aeruginosa (strain ATCC 15692 / DSM 22644 / CIP 104116 / JCM 14847 / LMG 12228 / 1C / PRS 101 / PAO1): lysA (P19572)
- Pseudomonas fluorescens: lysA (O05321)
- Staphylococcus aureus (strain COL): lysA (Q5HG20)
- Streptomyces coelicolor (strain ATCC BAA-471 / A3(2) / M145): lysA (Q9ZBH5)
- Synechocystis sp. (strain ATCC 27184 / PCC 6803 / Kazusa): lysA (Q55484)
- Thermoplasma acidophilum (strain ATCC 25905 / DSM 1728 / JCM 9062 / NBRC 15155 / AMRC-C165): lysA (Q9HK20)
- Thermotoga maritima (strain ATCC 43589 / DSM 3109 / JCM 10099 / NBRC 100826 / MSB8): lysA (Q9X1K5)
- Vibrio cholerae serotype O1 (strain ATCC 39315 / El Tor Inaba N16961): lysA (Q9KVL7)
- Zymomonas mobilis subsp. mobilis (strain ATCC 31821 / ZM4 / CP4): lysA (Q9Z661)

This is EC 4.1.1.20, diaminopimelate decarboxylase.
Other names: DAP decarboxylase; meso-2,6-diaminoheptanedioate carboxy-lyase
Class: Lyases (EC 4.-.-.-) > Carbon-carbon lyases (EC 4.1.-.-) > Carboxy-lyases (EC 4.1.1.-)
